# ERAP1
Organism: Homo sapiens
Protein name: Endoplasmic reticulum aminopeptidase 1

Ligands in cell-cell communication lists:
NUCB2 (Nucleobindin-2): listed by CellTalkDB, LIANA consensus, LRdb, NicheNet v1, NicheNet v2, OmniPath ligrecextra, iTALK; PMID 32196115, 16407280